spiraeoside
Oryctolagus cuniculus, Comparative Toxicogenomics Database, MeSH C080613

Interactions in context:
- SLC5A1 protein results in increased transport of spiraeoside analog (PMID 10945831)
- Sodium deficiency inhibits the reaction [SLC5A1 protein results in increased transport of spiraeoside analog] (PMID 10945831)
